Compound: L-Enduracididine
KEGG compound C20602

[Properties]
* Formula: C6H12N4O2
* Exact mass: 172.0960
* Mol weight: 172.19

[Reactions]
* L-Enduracididine + 2-Oxoglutarate + Oxygen <=> (3S)-3-Hydroxy-L-enduracididine + Succinate + CO2 (R10413, EC 1.14.11.40)

[Pathways]
* Biosynthesis of various other secondary metabolites (map00997)
* Metabolic pathways (map01100)
* Biosynthesis of secondary metabolites (map01110)

[Cross-references]
* PubChem: 172232330
